Fadrozole
Pimephales promelas, Comparative Toxicogenomics Database, MeSH D017316

Fadrozole results in increased expression of mRNA:
- CYP11A, FSHR, LHR, STAR (PMID 19440503)

Fadrozole affects the expression of mRNA:
- CYP11A, CYP19A1A, FSHR (PMID 25564424)

Fadrozole results in decreased expression of mRNA:
- LHB (PMID 19440503)
